Curcumin monoglucoside (cpd17846) in ModelSEED biochemistry

formula C27H30O11, charge 0; SMILES COc1cc(/C=C/C(O)=C/C(=O)/C=C/c2ccc(O[C@@H]3O[C@H](CO)[C@@H](O)[C@H](O)[C@H]3O)c(OC)c2)ccc1O; InChIKey SHKKKJAZAXOQJJ-LVCGPBKYSA-N

Synonyms: QMG

KEGG C17749; MetaCyc CPD-6622

Formed in:
- UDP-glucose + Curcumin => UDP + H+ + Curcumin monoglucoside (rxn13967, EC 2.4.1.-)
- Curcumin + UDP-GLUCOSE => UDP + H+ + Curcumin monoglucoside (rxn24230, EC 2.4.1.-)
Consumed in:
- UDP-glucose + Curcumin monoglucoside => UDP + H+ + Curcumin diglucoside (rxn14103, EC 2.4.1.-)
- Curcumin monoglucoside + UDP-GLUCOSE => UDP + H+ + Curcumin diglucoside (rxn24231, EC 2.4.1.-)
- Curcumin monoglucoside + UDP-GLUCOSE <=> UDP + H+ + curcumin 4'-O-beta-D-gentiobioside (rxn24232, EC 2.4.1.-)
- UDP-glucose + Curcumin monoglucoside <=> UDP + H+ + curcumin 4'-O-beta-D-gentiobioside (rxn37277, EC 2.4.1.-)